WNT signaling pathway activation
Targeting WNT Signaling for Multifaceted Glioblastoma Therapy. Matthew McCord, et al. Front Cell Neurosci. 2017;11:318. PMC5645527, F1

Overview of WNT signaling pathway activation. (Left) WNT signaling inactivation with absence of the WNT ligand. Phosphorylation of β-catenin resulted in Dishevelled (DVL), Axin, APC and GSK3β complex resulting in proteosomal degradation. (Right) Canonical WNT signaling activation after WNT ligand binding. Unphosphorylated β-catenin enters the nucleus to drive transcription affecting such genes as C-MYC, SOX9, CD44.

Candidate Homo sapiens genes, from OCR of the figure and alias matching: LRP6, LRP5, APC, GSK3B, CTNNB1, CD44, SOX9
